N-Acetylglucosamine Kinase from Yarrowia lipolytica Is a Moonlighting Protein
The N-Acetylglucosamine Kinase from Yarrowia lipolytica Is a Moonlighting Protein. Carmen-Lisset Flores, et al. Int J Mol Sci. 2021 Dec;22(23):13109. PMC8658026, F1

Pathway of NAGA utilization in Y. lipolytica. After its transport by Ngt1, NAGA is phosphorylated by NAGA kinase, Nag5, and channelled to the glycolytic pathway. NAGA-6-P is also an initial metabolite for chitin synthesis and glycosylation reactions. Nag1, glucosamine-6-P deaminase.
